MNXR138964: nitrous-oxide:ferricytochrome-c oxidoreductase

Reaction: 2 nitric oxide (MNXM1107902) + 2 H(+) (MNXM1) + 2 Ferrocytochrome c (MNXM731957) = 2 Ferricytochrome c (MNXM731952) + nitrous oxide (MNXM738430) + H2O (WATER)
Mass and charge balanced.
Compounds:
- nitric oxide (MNXM1107902; chebi:16480), NO, charge 0, SMILES [N]=O
- H(+) (MNXM1; mnx:PROTON), H, charge 1, SMILES [H+]
- Ferrocytochrome c (MNXM731957; keggC:C00126), C42H44FeN8O8S2*4, charge 0, SMILES [*]NC(=O)[C@H](CSC(C)C1=C(C)/C2=C/C3=C(C(C)SC[C@H](NC([*])=O)C(=O)N[*])C(C)=C4/C=C5\N=C(/C=C6C(/CCC(=O)O)=C(C)/C(=C/C1=N2)N/6[Fe]N43)C(CCC(=O)O)=C5C)NC([*])=O
- Ferricytochrome c (MNXM731952; keggC:C00125), C42H44FeN8O8S2*4, charge 1, SMILES [*]NC(=O)[C@H](CSC(C)C1=C(C)/C2=C/C3=C(C(C)SC[C@H](NC([*])=O)C(=O)N[*])C(C)=C4/C=C5\N=C(/C=C6C(/CCC(=O)O)=C(C)/C(=C/C1=N2)N/6[Fe+]N43)C(CCC(=O)O)=C5C)NC([*])=O
- nitrous oxide (MNXM738430; chebi:17045), N2O, charge 0, SMILES N#[N+][O-]
- H2O (WATER; mnx:WATER), H2O, charge 0, SMILES [H]O[H]
EC numbers: 1.7.2.5 (nitric-oxide reductase (cytochrome c))

The same reaction in each source database:
- KEGG R00294 (nitrous-oxide:ferricytochrome-c oxidoreductase): 2 Nitric oxide + 2 Ferrocytochrome c + 2 H+ <=> Nitrous oxide + 2 Ferricytochrome c + H2O
